MNXR156662: EX a DASH D DASH glucose

Reaction: A DASH D DASH glucose c (MNXM1092489) [side 1] = A DASH D DASH glucose c (MNXM1092489) [side 2]
Mass and charge balanced. Transport between compartments.
Compounds:
- A DASH D DASH glucose c (MNXM1092489; biggM:a_D_glucose)

The same reaction in each source database:
- BiGG EX_a_D_glucose_e (EX a DASH D DASH glucose): A DASH D DASH glucose c [model boundary] = A DASH D DASH glucose c [extracellular]
- BiGG GLCAt (Glucosetransport(uniport)): A DASH D DASH glucose c [cytosol] = A DASH D DASH glucose c [extracellular]
- BiGG GLCAtg (Cytoplasm2glycosome,glucose): A DASH D DASH glucose c [peroxisome] = A DASH D DASH glucose c [cytosol]
